MNXR149826: acetyl-phosphate trimethylamine:thioredoxin disulfide oxidoreductase(N,N,N-trimethylglycine-forming)

Reaction: trimethylamine (MNXM1094294) + acetyl phosphate (MNXM280) + trdox (MNXM729079) + H2O (WATER) = 2 H(+) (MNXM1) + glycine betaine (MNXM289) + Thioredoxin (MNXM741334) + phosphate (MNXM9)
Mass and charge balanced.
Compounds:
- trimethylamine (MNXM1094294; chebi:58389), C3H10N, charge 1, SMILES C[NH+](C)C
- acetyl phosphate (MNXM280; chebi:22191), C2H3O5P, charge -2, SMILES CC(=O)OP(=O)([O-])[O-]
- trdox (MNXM729079; seedM:cpd11420), C10H13N4O4S2*4, charge 1, SMILES [*][NH2+][C@H]1CSSC[C@@H](C([*])=O)NC(=O)[C@H]([*])NC(=O)[C@H]([*])NC1=O
- H2O (WATER; mnx:WATER), H2O, charge 0, SMILES [H]O[H]
- H(+) (MNXM1; mnx:PROTON), H, charge 1, SMILES [H+]
- glycine betaine (MNXM289; chebi:17750), C5H11NO2, charge 0, SMILES C[N+](C)(C)CC(=O)[O-]
- Thioredoxin (MNXM741334; keggC:C00342), C10H14N4O4S2*4, charge 0, SMILES [*]N[C@@H](CS)C(=O)N[C@@H]([*])C(=O)N[C@@H]([*])C(=O)N[C@@H](CS)C([*])=O
- phosphate (MNXM9; chebi:43474), HO4P, charge -2, SMILES [H]OP(=O)([O-])[O-]
EC numbers: 1.21.4.4 (betaine reductase)

The same reaction in each source database:
- ModelSEED rxn11678 (acetyl-phosphate trimethylamine:thioredoxin disulfide oxidoreductase(N,N,N-trimethylglycine-forming); R07228; acetyl-phosphate trimethylamine:thioredoxin disulfide): H2O + Acetylphosphate + (CH3)3N + trdox = Phosphate + H+ + BET + trdrd
- ModelSEED rxn33055 (acetyl-phosphate trimethylamine:thioredoxin disulfide; acetyl-phosphate trimethylamine:thioredoxin disulfide oxidoreductase(N,N,N-trimethylglycine-forming); rxn937_p): H2O + Acetylphosphate + (CH3)3N + trdox = Phosphate + H+ + BET + trdrd
- ModelSEED rxn33057 (acetyl-phosphate trimethylamine:thioredoxin disulfide; acetyl-phosphate trimethylamine:thioredoxin disulfide oxidoreductase(N,N,N-trimethylglycine-forming); rxn937_x): H2O + Acetylphosphate + (CH3)3N + trdox = Phosphate + H+ + BET + trdrd
